MNXR165269: reaction in the MetaNetX namespace

Reaction: (2S)-2-methylbutanoyl-CoA (MNXM1364163) + 2,4-di(2-methyl)butanoyl-3-(4-methyl)pentanoyl-sucrose (MNXM818617) = CoA (MNXM727276) + 2,4,6-tri(2-methyl)butanoyl-3-(4-methyl)pentanoyl-sucrose (MNXM818623)
Mass and charge balanced.
EC numbers: 2.3.1

The same reaction in each source database:
- MetaCyc RXN18C3-110: 2,4-di(2-methyl)butanoyl-3-(4-methyl)pentanoyl-sucrose + (2S)-2-methylbutanoyl-CoA => 2,4,6-tri(2-methyl)butanoyl-3-(4-methyl)pentanoyl-sucrose + coenzyme A
